MNXR168028: reaction in the MetaNetX namespace

Reaction: 1-O-(1Z-alkenyl)-2-acyl-sn-glycero-3-phospho-L-serine (MNXM1107267) + ethanolamine (MNXM218) = a 1-O-(1Z-alkenyl)-2-acyl-sn-glycero-3-phosphoethanolamine (MNXM1516) + L-serine (MNXM737787)
Mass and charge balanced.
Compounds:
- 1-O-(1Z-alkenyl)-2-acyl-sn-glycero-3-phospho-L-serine (MNXM1107267; chebi:78355), C9H13NO9P*2, charge -1, SMILES [*]/C=C\OC[C@H](COP(=O)([O-])OC[C@H]([NH3+])C(=O)[O-])OC([*])=O
- ethanolamine (MNXM218; chebi:57603), C2H8NO, charge 1, SMILES [NH3+]CCO
- a 1-O-(1Z-alkenyl)-2-acyl-sn-glycero-3-phosphoethanolamine (MNXM1516; chebi:77290), C8H14NO7P*2, charge 0, SMILES [*]/C=C\OC[C@H](COP(=O)([O-])OCC[NH3+])OC([*])=O
- L-serine (MNXM737787; chebi:33384), C3H7NO3, charge 0, SMILES [NH3+][C@@H](CO)C(=O)[O-]

The same reaction in each source database:
- Rhea 41632: a 1-O-(1Z-alkenyl)-2-acyl-sn-glycero-3-phosphoethanolamine + L-serine = 1-O-(1Z-alkenyl)-2-acyl-sn-glycero-3-phospho-L-serine + ethanolamine
